GLI1: pathway-derived functional interactions
Reactome functional interaction network. Organism: Homo sapiens.

GLI1 acts on [catalysis, shared input] RPS27A, UBA52, UBB, UBC.
GLI1 acts on [expression control] BCL2, BNC1, FOXA2, PVR, TH.
GLI1 is acted on by [activation] ARRB2, DYNC2H1, EVC, EVC2, FUZ, GNAI1, GNAI2, GNAI3, GNAO1, GNAZ, IFT122, IFT172, IFT52, IFT57, IFT88, INTU, KIF3A, KIF7, MKS1, OFD1, RPGRIP1L, SMO, STK36, TTC21B, XPO1.
GLI1 is acted on by [catalysis, same complex, shared input] ITCH, NUMB.
GLI1 is acted on by [catalysis] ADRM1, BTRC, CUL1, PRKACA, PRKACB, PRKACG, PSMA1, PSMA2, PSMA3, PSMA4, PSMA5, PSMA6, PSMA7, PSMB1, PSMB2, PSMB3, PSMB4, PSMB5, PSMB6, PSMB7, PSMC1, PSMC2, PSMC3, PSMC4, PSMC5, PSMC6, PSMD1, PSMD11, PSMD12, PSMD13, PSMD14, PSMD2, PSMD3, PSMD6, PSMD7, PSMD8, RBX1, SEM1, SKP1, ULK3.
GLI1 is acted on by [expression control] BATF, CTCF, GLI2, RAD21, TFAP2A, USF1, USF2.
GLI1 is functionally linked, without direction, to [same complex, shared input] CDC73, MTSS1.
GLI1 is inhibited by (-) [inhibition, same complex, shared input] SUFU.
GLI1 is inhibited by (-) [inhibition] HDAC1, HDAC2, RBBP4, RBBP7, SAP18, SAP30, SIN3A, SIN3B.